Pathway figure: MicroRNA in the Pathogenesis of Duchenne Muscular Dystrophy
Paper: The Role of MicroRNA in the Pathogenesis of Duchenne Muscular Dystrophy. Kajetan Kiełbowski, et al. Int J Mol Sci. 2024 Jun;25(11). PMC11172814, F2
Text mining of the figure suggests these Homo sapiens genes: MIR486-1, PTEN, PIK3CA, PIK3CB, PIK3CD, PIK3CG, PIK3R3, PIK3R4, PIK3R5, PIK3R6, PIK3R1, PIK3R2, AKT1, AKT2, AKT3, MIR206

Caption: Simplified representation of the impact of miR-206 and miR-489 on the phosphoinositide 3-kinase (PI3K)/Akt signalling pathway
